Relations of Homo sapiens ARHGEF12 in Comparative Toxicogenomics Database, through Pathway Commons
This database curates links between chemicals and genes. Its gene-to-gene pairs are inferred by rule, often only because both genes are linked to the same chemical, so the cited papers may not show a direct effect.

ARHGEF12 has its state changed by ABCB1 [PMID 25728017, 28903495]; ALAD [PMID 16341691, 19515364, 20510440, 28903495, 30025905, 30081045]; ALDH2 [PMID 28212632, 28903495]; AQP7 [PMID 11972053, 32406909]; AQP9 [PMID 11972053, 19341753, 32406909]; AS3MT [PMID 28537708, 32406909]; BACH1 [PMID 28903495, 36096218]; CTSL [PMID 23968587, 32406909]; GCLM [PMID 25728017, 28903495]; GSTO1 [PMID 16930657, 32406909]; GSTT1 [PMID 25728017, 28903495]; HECTD4 [PMID 28212632, 28903495]; MT2A [PMID 22005883, 28903495]; MYL2 [PMID 28212632, 28903495]; PNP [PMID 12928150, 19248796, 32406909]; SLC11A2 [PMID 25483413, 28903495]; SLC4A7 [PMID 17687451, 28903495]; SLCO1B1 [PMID 16479312, 32406909]; STIM1 [PMID 24953315, 28903495]; TRPC1 [PMID 24953315, 28903495]; VDR [PMID 19515364, 20692022, 23433214, 28903495].
ARHGEF12 is affected by 4,4'-sulfonyldiphenol [PMID 31601247]; FR900359 [PMID 37730182]; aflatoxin B1 [PMID 27153756]; alpha phellandrene [PMID 25075043]; aristolochic acid A [PMID 33212167]; arsenite(3-) [PMID 32406909]; bisphenol A [PMID 31601247]; bisphenol F [PMID 31601247]; butanal [PMID 26079696]; caffeine [PMID 35688186]; carbamazepine [PMID 25979313]; coumarin [PMID 35688186]; fluvastatin [PMID 16996129]; fulvestrant [PMID 31601247]; hexadecanoic acid [PMID 28073184]; hydralazine [PMID 17183730]; irinotecan [PMID 18927307]; ivermectin [PMID 32959892]; lead(0) [PMID 28903495]; nickel atom [PMID 24768652]; paracetamol [PMID 21420995]; pentanal [PMID 26079696]; sodium arsenite [PMID 28589171]; temozolomide [PMID 31758290]; thimerosal [PMID 27188386].
ARHGEF12 is affected by trichostatin A [PMID 28542535]; valproic acid [PMID 17183730]; zoledronic acid [PMID 16996129].
ARHGEF12 is in a complex with G3BP1.